Protoheme biosynthesis in Pseudomonas aeruginosa (strain ATCC 15692 / DSM 22644 / CIP 104116 / JCM 14847 / LMG 12228 / 1C / PRS 101 / PAO1)

Class: Porphyrin-containing compound metabolism

Sub-pathway: protoheme from protoporphyrin-IX
Step 1 of 1: Ferrochelatase, gene hemH (PA4655), UniProt Q9HVD7, EC 4.98.1.1
  heme b + 2 H(+) = protoporphyrin IX + Fe(2+) [RHEA:22584]
  Location: Cytoplasm
  Function: Catalyzes the ferrous insertion into protoporphyrin IX.
  Evidence for the pathway: by sequence model
